A compound

Properties:
  Formula: C12H21NO9
  Exact mass: 323.1216
  Mol weight: 323.30

Reactions:
  S-Adenosyl-L-methionine + N-Acetylneuraminate <=> S-Adenosyl-L-homocysteine + this compound (R13501, EC 2.1.1.402)

This compound is N-Acetyl-8-O-methyl-neuraminate.
KEGG compound C23040

Cross-references:
  PubChem: 513131691
